# Cohesin complex, incomplete (Sycp2, Ss18I1)
Organism: Mus musculus
Source: CORUM 5.0

Subunits:
1. Ss18l1
2. Sycp2